Pathway: (R)-pantothenate biosynthesis
Organism: Shouchella clausii (strain KSM-K16) (Alkalihalobacillus clausii)

Class: Cofactor biosynthesis

Sub-pathway: (R)-pantoate from 3-methyl-2-oxobutanoate
Step 1 of 2: 3-methyl-2-oxobutanoate hydroxymethyltransferase, gene panB (ABC2067), UniProt Q5WGA3, EC 2.1.2.11
  (6R)-5,10-methylene-5,6,7,8-tetrahydrofolate + 3-methyl-2-oxobutanoate + H2O = 2-dehydropantoate + (6S)-5,6,7,8-tetrahydrofolate [RHEA:11824]
  Cofactors: Mg(2+)
  Location: Cytoplasm
  Evidence for the pathway: by sequence model

Sub-pathway: beta-alanine from L-aspartate
Step 1 of 1: Aspartate 1-decarboxylase, gene panD (ABC2065), UniProt Q5WGA5, EC 4.1.1.11
  L-aspartate + H(+) = beta-alanine + CO2 [RHEA:19497]
  Cofactors: pyruvate
  Location: Cytoplasm
  Function: Catalyzes the pyruvoyl-dependent decarboxylation of aspartate to produce beta-alanine.
  Evidence for the pathway: by sequence model

Sub-pathway: (R)-pantothenate from (R)-pantoate and beta-alanine
Step 1 of 1: Pantothenate synthetase, gene panC (ABC2066), UniProt Q5WGA4, EC 6.3.2.1
  (R)-pantoate + beta-alanine + ATP = (R)-pantothenate + AMP + diphosphate + H(+) [RHEA:10912]
  Location: Cytoplasm
  Function: Catalyzes the condensation of pantoate with beta-alanine in an ATP-dependent reaction via a pantoyl-adenylate intermediate.
  Evidence for the pathway: by sequence model
